Pathway: 4-hydroxyphenylacetate degradation
Organism: Pseudomonas aeruginosa (strain ATCC 15692 / DSM 22644 / CIP 104116 / JCM 14847 / LMG 12228 / 1C / PRS 101 / PAO1)

Class: Aromatic compound metabolism

Sub-pathway: pyruvate and succinate semialdehyde from 4-hydroxyphenylacetate
Step 1 of 7: 4-hydroxyphenylacetate 3-monooxygenase oxygenase component, gene hpaB (PA4091), UniProt Q9HWT7, EC 1.14.14.9
  4-hydroxyphenylacetate + FADH2 + O2 = 3,4-dihydroxyphenylacetate + FAD + H2O + H(+) [RHEA:30595] PMID:20000468, PMID:23666444
  Function: Oxygenase component of the 4-hydroxyphenylacetate (HPA) 3-hydroxylase. Catalyzes the hydroxylation of 4-hydroxyphenylacetate to form 3,4-dihydroxyphenylacetate, using FADH(-) provided by the reductase component HpaC to activate oxygen. To a lesser extent, can also use reduced FMN (PubMed:20000468). In vitro, has hydroxylation activity toward tyrosol and various cinnamic acid derivatives, catalyzing the hydroxylation of p-coumaric acid, caffeic acid, ferulic acid, and coniferaldehyde (PubMed:23666444).
  Evidence for the pathway: curator inference
Step 1 of 7: 4-hydroxyphenylacetate 3-monooxygenase reductase component, gene hpaC (PA4092), UniProt Q9HWT6, EC 1.5.1.37
  FADH2 + NAD(+) = FAD + NADH + 2 H(+) [RHEA:30147] PMID:20000468
  Regulation: The rate of FAD reduction is independent of the presence of HPA, demonstrating that, in contrast to HPAH from A.baumannii, the activity of the HPAH reductase is not allosterically regulated by the substrate.
  Function: Reductase component of the 4-hydroxyphenylacetate (HPA) 3-hydroxylase. Catalyzes the reduction of FAD by NADH. The reduced flavin is then transferred to the oxygenase component HpaB. Is also able to reduce FMN and riboflavin, but preferentially binds FAD. Has no activity with NADPH as the reductant.
  Evidence for the pathway: curator inference
